# CBLN1
Organism: Homo sapiens
Identifier: P23435
Protein name: Cerebellin-1

Regulation collected from pathway and interaction resources:
1. Binding partners, no direction known: CBLN3 [HINT, HPRD; PMID 10964938, 17030622]

Intercellular roles and location: extracellular, ligand, secreted